MNXR169461: reaction in the MetaNetX namespace

Reaction: (12S)-hydroperoxy-(5Z,8Z,10E,14Z)-eicosatetraenoate (MNXM1368929) = (8S)-hydroxy-(11S,12S)-epoxy-(5Z,9E,14Z)-eicosatrienoate (MNXM163055)
Mass and charge balanced.
Compounds:
- (12S)-hydroperoxy-(5Z,8Z,10E,14Z)-eicosatetraenoate (MNXM1368929; chebi:57444), C20H31O4, charge -1, SMILES CCCCC/C=C\C[C@@H](/C=C/C=C\C/C=C\CCCC(=O)[O-])OO
- (8S)-hydroxy-(11S,12S)-epoxy-(5Z,9E,14Z)-eicosatrienoate (MNXM163055; chebi:132129), C20H31O4, charge -1, SMILES CCCCC/C=C\C[C@@H]1O[C@H]1/C=C/[C@@H](O)C/C=C\CCCC(=O)[O-]

The same reaction in each source database:
- Rhea 50216: (12S)-hydroperoxy-(5Z,8Z,10E,14Z)-eicosatetraenoate = (8S)-hydroxy-(11S,12S)-epoxy-(5Z,9E,14Z)-eicosatrienoate
